MNXR165514: aryl sulfotransferase

Reaction: adenosine 3',5'-bisphosphate + H(+) + an aryl sulfate = 3'-phosphoadenylyl sulfate + a phenol
Mass and charge balanced.
Compounds:
- adenosine 3',5'-bisphosphate (MNXM1103458; chebi:58343), C10H11N5O10P2, charge -4, SMILES NC1=NC=NC2=C1N=CN2[C@@H]1O[C@H](COP(=O)([O-])[O-])[C@@H](OP(=O)([O-])[O-])[C@H]1O
- H(+) (MNXM1; mnx:PROTON), H, charge 1, SMILES [H+]
- an aryl sulfate (MNXM730150; chebi:140317), C6O4S*5, charge -1, SMILES [*]C1=C([*])C([*])=C(OS(=O)(=O)[O-])C([*])=C1[*]
- 3'-phosphoadenylyl sulfate (MNXM1104555; chebi:58339), C10H11N5O13P2S, charge -4, SMILES NC1=NC=NC2=C1N=CN2[C@@H]1O[C@H](COP(=O)([O-])OS(=O)(=O)[O-])[C@@H](OP(=O)([O-])[O-])[C@H]1O
- a phenol (MNXM96902; chebi:33853), C6HO*5, charge 0, SMILES [*]C1=C([*])C([*])=C(O)C([*])=C1[*]
EC numbers: 2.8.2.1 (aryl sulfotransferase)

The same reaction in each source database:
- Rhea 12164: a phenol + 3'-phosphoadenylyl sulfate = an aryl sulfate + adenosine 3',5'-bisphosphate + H(+)
- ModelSEED rxn42097: 3-phosphoadenylylsulfate + Phenols = Adenosine 3-5-bisphosphate + H+ + Aryl-sulfates
